cholesterol monooxygenase (side-chain-cleaving)
KEGG ortholog K00498
Symbol: CYP11A
EC: 1.14.15.6

Reactions catalysed
- Cholesterol + Oxygen + 2 H+ + 2 Reduced adrenal ferredoxin <=> 20alpha-Hydroxycholesterol + H2O + 2 Oxidized adrenal ferredoxin (R01454)
- Cholesterol + Oxygen + 2 Reduced adrenal ferredoxin + 2 H+ <=> 22(R)-Hydroxycholesterol + H2O + 2 Oxidized adrenal ferredoxin (R02723)
- 20alpha,22beta-Dihydroxycholesterol + Oxygen + 2 Reduced adrenal ferredoxin + 2 H+ <=> 4-Methylpentanal + Pregnenolone + 2 H2O + 2 Oxidized adrenal ferredoxin (R03933)
- 17alpha,20alpha-Dihydroxycholesterol + 2 Oxygen + 4 H+ + 4 Reduced adrenal ferredoxin <=> 17alpha-Hydroxypregnenolone + 4-Methylpentanal + 3 H2O + 4 Oxidized adrenal ferredoxin (R04676)
- 20alpha-Hydroxycholesterol + Oxygen + 2 Reduced adrenal ferredoxin + 2 H+ <=> 20alpha,22beta-Dihydroxycholesterol + H2O + 2 Oxidized adrenal ferredoxin (R04854)
- 22(R)-Hydroxycholesterol + Oxygen + 2 Reduced adrenal ferredoxin + 2 H+ <=> 20alpha,22beta-Dihydroxycholesterol + H2O + 2 Oxidized adrenal ferredoxin (R04855)

Pathways
- Steroid hormone biosynthesis (map00140)
- Metabolic pathways (map01100)
- map04900 (map04900)
- Ovarian steroidogenesis (map04913)
- Aldosterone synthesis and secretion (map04925)
- Cortisol synthesis and secretion (map04927)
- Cushing syndrome (map04934)

Modules
- Steroid hormone biosynthesis, cholesterol => pregnenolone => progesterone (M00107)

Diseases
- Adrenal insufficiency, congenital, with 46XY sex reversal, partial or complete (H02314)

Functional classification
- KEGG Orthology (KO) > Brite Hierarchies > Protein families: metabolism > Cytochrome P450
- Enzymes > 1. Oxidoreductases > 1.14  Acting on paired donors, with incorporation or reduction of molecular oxygen > 1.14.15  With reduced iron-sulfur protein as one donor, and incorporation of one atom of oxygen into the other donor > 1.14.15.6  cholesterol monooxygenase (side-chain-cleaving)
- Cytochrome P450 > Cytochrome P450, animal type > CYP11 family

Genes in model organisms
- Homo sapiens (human): CYP11A1
- Mus musculus (house mouse): Cyp11a1
- Rattus norvegicus (rat): Cyp11a1
- Danio rerio (zebrafish): cyp11a1.2, cyp11a1.1

Cross-references
- GO: 0008386

References
- Chung BC et al. Human cholesterol side-chain cleavage enzyme, P450scc: cDNA cloning, assignment of the gene to chromosome 15, and expression in the placenta. Proc Natl Acad Sci U S A 83:8962-6 (1986) PMID:3024157 [CYP11A1]
- Seals RC et al. Up-regulation of basal transcriptional activity of the cytochrome P450 cholesterol side-chain cleavage (CYP11A) gene by isoform-specific calcium-calmodulin-dependent protein kinase in primary cultures of ovarian granulosa cells. Endocrinology 145:5616-22 (2004) doi:10.1210/en.2003-1528
- Mast N et al. Structural basis for three-step sequential catalysis by the cholesterol side chain cleavage enzyme CYP11A1. J Biol Chem 286:5607-13 (2011) doi:10.1074/jbc.M110.188433
